Organism: Homo sapiens
Source: DIANA-TarBase

Experimentally supported targets (13):
ACBD5, AP2B1, CD83, ELF1, ETNK1, KLHL3, MEF2A, NDC80, RACK1, SAE1, SELENOI, SGMS1, TOMM70

microRNA: hsa-miR-3651
